# PDZ domain-containing protein 7
KEGG ortholog K21882
Symbol: PDZD7

Diseases:
* Deafness, autosomal recessive (H00605)
* Usher syndrome (H00779)

Functional classification:
* KEGG Orthology (KO) > Brite Hierarchies > Protein families: signaling and cellular processes > Cilium and associated proteins
* KEGG Orthology (KO) > Brite Hierarchies > Protein families: signaling and cellular processes > Domain-containing proteins not elsewhere classified
* Cilium and associated proteins > Primary cilia and associated proteins > USH complex and associated proteins
* Domain-containing proteins not elsewhere classified > PDZ domain-containing proteins > Other PDZ domain-containing proteins

Genes in model organisms:
* Homo sapiens (human): PDZD7
* Mus musculus (house mouse): Pdzd7
* Rattus norvegicus (rat): Pdzd7
* Danio rerio (zebrafish): pdzd7b, pdzd7a

References:
* Ebermann I et al. PDZD7 is a modifier of retinal disease and a contributor to digenic Usher syndrome. J Clin Invest 120:1812-23 (2010) doi:10.1172/JCI39715
